Organism: Oryctolagus cuniculus
Source: PhosphoSitePlus kinase-substrate dataset
Notation: residue and position, then seven residues on each side, with modifiable residues in lower case

Substrates (2):
- CACNA1C (calcium voltage-gated channel subunit alpha1 C): S1575 VACKRLVsMNMPLNS in GPHH (in vitro, human kinase); S1700 PEIRRAIsGDLtAEE in CAC1F_C (in vitro, human kinase); S1517 DYLTRDWsILGPHHL in Ion_trans (in vitro, human kinase); S439 GVLSGEFsKEREKAK in Ion_trans (in vitro, human kinase); S1570 VACKRLVsMNMPLNS in GPHH (in vitro, human kinase); S1512 DYLTRDWsILGPHHL in Ion_trans (in vitro, human kinase)
- CACNA1S (calcium voltage-gated channel subunit alpha1 S): S1575 PEIRRTIsGDLtAEE (in vitro, human kinase)

Kinase: CAMK2A (calcium/calmodulin dependent protein kinase II alpha)
